Type: chemical
Organism: Homo sapiens

Targets:
- [this chemical] down-regulates PTAFR by chemical inhibition. Other

Regulator: ginkgolide B
Identifier: CHEBI:5356